(R)-pantothenate biosynthesis in Rhodopseudomonas palustris (strain BisA53)

Class: Cofactor biosynthesis

Sub-pathway: (R)-pantoate from 3-methyl-2-oxobutanoate
Step 1 of 2: 3-methyl-2-oxobutanoate hydroxymethyltransferase, gene panB (RPE_3348), UniProt Q07LA4, EC 2.1.2.11
  (6R)-5,10-methylene-5,6,7,8-tetrahydrofolate + 3-methyl-2-oxobutanoate + H2O = 2-dehydropantoate + (6S)-5,6,7,8-tetrahydrofolate [RHEA:11824]
  Cofactors: Mg(2+)
  Location: Cytoplasm
  Evidence for the pathway: by sequence model

Sub-pathway: (R)-pantothenate from (R)-pantoate and beta-alanine
Step 1 of 1: Pantothenate synthetase, gene panC (RPE_3413), UniProt Q07L39, EC 6.3.2.1
  (R)-pantoate + beta-alanine + ATP = (R)-pantothenate + AMP + diphosphate + H(+) [RHEA:10912]
  Location: Cytoplasm
  Evidence for the pathway: by sequence model
